Working model for the signaling pathway controlling the formation of SGs in yeast under 2-DG treatment
Stress granule formation is regulated by signaling machinery involving Sch9/Ypk1, sphingolipids, and Ubi4. Lihua Chen, et al. Theranostics. 2025;15(5). PMC11780528, F9

A working model for the signaling pathway controlling the formation of SGs in yeast under 2-DG treatment. A working model demonstrating the SG formation signaling pathway identified in this work. TORC1/2 was determined to be involved in an early step in this pathway. The signal was further transduced through its downstream effectors Sch9 and Ypk1 to influence the level of LCBs. Downstream of the LCBs, Ubi4 and Ubp3 together modulate Lsm7 phase separation and thereby regulate SG formation

Text mining of the figure suggests these Homo sapiens genes: ORM1, ORM2, LSM7
